OSU03013
Homo sapiens, Comparative Toxicogenomics Database, MeSH C528969

OSU03013 results in decreased phosphorylation of protein:
- AKT1 (PMID 15205346)

Interactions in context:
- OSU03013 binds to and results in decreased activity of PDPK1 protein (PMID 15205346)

Effects on cell and tissue processes:
- OSU03013 results in increased apoptotic process, in Prostate, Cell Line, Tumor (PMID 15205346)
